POLD4 (Homo sapiens): relations recorded in Comparative Toxicogenomics Database
Gene-to-gene relations here were derived automatically, often by joining two papers through a shared chemical. They need not mean that one gene acts on the other.

POLD4 has its expression controlled by PPARA [PMID 19710929].
POLD4 has its state changed by AQP7 [PMID 11972053, 32406909]; AQP9 [PMID 11972053, 19341753, 32406909]; AS3MT [PMID 28537708, 32406909]; CTSL [PMID 23968587, 32406909]; GSTO1 [PMID 16930657, 32406909]; PNP [PMID 12928150, 19248796, 32406909]; SLCO1B1 [PMID 16479312, 32406909].
POLD4 is affected by 17beta-estradiol [PMID 16474171, 23019147]; 2,3,7,8-tetrachlorodibenzodioxine [PMID 17942748, 18796159, 20106945, 21632981]; Arsenic [PMID 21291286]; Arsenic Trioxide [PMID 22521957]; N(alpha)-methyl-L-tryptophan [PMID 31054353]; acetaldehyde [PMID 33064461]; aflatoxin B1 [PMID 21641981, 27153756]; all-trans-retinoic acid [PMID 15498508, 16054129, 33167477]; arsenite(3-) [PMID 32406909]; azathioprine [PMID 22623647]; benzo[a]pyrene [PMID 20106945, 20624995, 21632981, 22316170]; bisphenol A [PMID 16474171]; cadmium atom [PMID 35301059]; chlorpromazine [PMID 15924885]; cobalt dichloride [PMID 19376846, 24386269]; copper(II) sulfate [PMID 19549813]; cyclosporin A [PMID 20106945, 25562108, 27989131]; diazinon [PMID 22964155]; dicrotophos [PMID 28302478]; doxorubicin [PMID 16404146]; genistein [PMID 16474171]; guanine [PMID 26010525]; hydrogen peroxide [PMID 23410634]; menadione [PMID 23410634]; niclosamide [PMID 36318118].
POLD4 is affected by nitrogen dioxide [PMID 33064461]; ozone [PMID 35430440]; phenobarbital [PMID 19159669]; pirinixic acid [PMID 19710929]; polychlorobiphenyl [PMID 16474171]; quercetin [PMID 21632981]; tamibarotene [PMID 15498508]; temozolomide [PMID 31758290]; tert-butyl hydroperoxide [PMID 23410634]; xylene [PMID 33064461].
POLD4 is in a complex with G3BP1; POLD1 [PMID 9114436, 9279361, 9563011, 11328591, 11968016, 14681455 and 2 more]; POLD2 [PMID 9114436, 9279361, 9563011, 11328591, 11968016, 14681455 and 2 more]; POLD3 [PMID 9114436, 9279361, 9563011, 11328591, 11968016, 14681455 and 2 more].